Reaction: ATP + dGDP <-> ADP + dGTP (SABIO-RK)

Acanthamoeba polyphaga mimivirus: nucleoside-diphosphate kinase (EC 2.7.4.6).
  - dGDP + ATP => ADP + dGTP; rate law Michaelis-Menten; recombinant; pH 7.5; Km(ATP) 0.00077 M, concentration(ATP) 0 to 0.001 M, concentration(Mg2+) 0.005 M, concentration(unknown compound) 0.00065 mg/ml, Vmax 2.333e-06 M s^-1
Acanthamoeba polyphaga mimivirus: nucleoside-diphosphate kinase (EC 2.7.4.6), NDK (Q5UQL3). Source: The nucleoside diphosphate kinase from mimivirus: a peculiar affinity for deoxypyrimidine nucleotides (PMID 16957983).
  - dGDP + ATP => ADP + dGTP; cofactor Mg2+; rate law Michaelis-Menten; recombinant; pH 7.5; Km(dGDP) 0.00014 M, concentration(Mg2+) 0.005 M, concentration(unknown compound) 0.00065 mg/ml, Vmax 1.65e-06 M s^-1, concentration(ATP) 0.001 M
  - dGTP + ADP => ATP + dGDP; cofactor Mg2+; rate law Michaelis-Menten; recombinant; pH 7.5; Km(dGTP) 4.1e-05 M, concentration(unknown compound) 0.00065 mg/ml, concentration(Mg2+) 0.005 M, concentration(dGTP) 0 to 0.001 M, concentration(ADP) 1.5e-05 M, Vmax 4.5e-07 M s^-1
Saccharomyces cerevisiae: nucleoside-diphosphate kinase (EC 2.7.4.6), YNK1 (P36010). Source: Saccharomyces cerevisiae nucleoside-diphosphate kinase: purification, characterization, and substrate specificity (PMID 1659321).
  - ATP + dGDP => ADP + dGTP; rate law Michaelis-Menten; pH 7.8, 37 °C; Vmax/Km(dGDP) 7.333 s^-1, concentration(ATP) 0.002 to 0.005 M, concentration(dGDP) 0.0001 to 0.0005 M, Vmax 7.333e-11 mol/s, concentration(unknown compound) 5e-08 mg/ml, Km(dGDP) 0.00025 M
Saccharomyces cerevisiae: nucleoside-diphosphate kinase (EC 2.7.4.6), YNK1 (P36010). Source: The nucleoside diphosphate kinase from mimivirus: a peculiar affinity for deoxypyrimidine nucleotides (PMID 16957983).
  - ATP + dGDP => dGTP + ADP; cofactor Mg2+; rate law Michaelis-Menten; pH 7.5; Km(dGDP) 0.00022 M, Vmax 2.2e-06 M s^-1, concentration(unknown compound) 0.00065 mg/ml, concentration(Mg2+) 0.005 M, concentration(ATP) 0.001 M
  - ADP + dGTP => dGDP + ATP; cofactor Mg2+; rate law Michaelis-Menten; pH 7.5; concentration(unknown compound) 0.00065 mg/ml, Vmax 6.333e-07 M s^-1, concentration(Mg2+) 0.005 M, concentration(ADP) 1.5e-05 M, Km(dGTP) 2.2e-05 M
  - ATP + dGDP => ADP + dGTP; cofactor Mg2+; rate law Michaelis-Menten; pH 7.5; concentration(unknown compound) 0.00065 mg/ml, Vmax 2.833e-06 M s^-1, concentration(ATP) 0 to 0.001 M, concentration(Mg2+) 0.005 M, Km(ATP) 0.00022 M